Text mining of the figure suggests these Homo sapiens genes: PTEN, ATR, ATM, HIPK2, CTNNB1, MDM2, E2F1, GSK3B, SCO2, PCNA, TIGAR, PIGS, BAX, CDK4, WT1, JMY, GML, CYC1

Caption: (A) Gene expression for p53 signaling in SY cells co-cultured with B. burgdorferi exhibits through up-regulation of transcript for protein kinase B (AKT), thrombospondin (TSP)-1 and Bcl2-like (Bcl-XL) combined with decreased transcript for damage-regulated autophagy modulator (DRAM) and p16, a mode of cell survival and proliferation. (B) The inclusion of microglial cells in the co-culture of SY cells with B. burgdorferi causes a shift in SY gene expression more in line with preparation for apoptosis than cell survival. There is increased transcript expression for pro-apoptotic phosphatase and tensin homolog (PTEN), Bcl-2-associated X protein (BAX) and phorbol-12-myristate-13-acetate-induced protein (NOXA)-1 genes combined with a reversal to decreased transcript for the anti-apoptotic molecule Bcl-xL. There is also increased expression of the cyclin-dependent kinase inhibitor, p21 and down-regulation in cyclin dependent kinase CDK2, both indicating a potential preparation for cell cycle arrest at G1/S. See also, . Values were obtained using Ingenuity Pathways Analysis (IPA) software version 6. Fold change was ≥1.5 with p≤0.05. The human array chips contained approximately 22,000 unique annotated genes and all genes in these pathways were represented on the chips. Red: increased gene expression. Green: decreased gene expression. Microglia were physically separated from the SY cells by 3.0-micrometer pore diameter transwell culture inserts. Individual transcript can be accessed through the online supplemental data ( and ).
Paper: Microglia Are Mediators of Borrelia burgdorferi–Induced Apoptosis in SH-SY5Y Neuronal Cells. Tereance A. Myers, et al. PLoS Pathog. 2009 Nov;5(11):e1000659. PMC2771360, F4
Pathway figure: Microglia Are Mediators of Borrelia burgdorferi–Induced Apoptosis in SH-SY5Y Neuronal Cells
